Malonyl-CoA biosynthesis in Rhodospirillum centenum (strain ATCC 51521 / SW)

Class: Lipid metabolism

Sub-pathway: malonyl-CoA from acetyl-CoA
Step 1 of 1: Acetyl-coenzyme A carboxylase carboxyl transferase subunit alpha, gene accA (RC1_2670), UniProt B6IUW3, EC 2.1.3.15
  N(6)-carboxybiotinyl-L-lysyl-[protein] + acetyl-CoA = N(6)-biotinyl-L-lysyl-[protein] + malonyl-CoA [RHEA:54728]
  Location: Cytoplasm
  Evidence for the pathway: by sequence model
